Meilingmycin biosynthetic gene cluster (DoBISCUIT)

Organism: Streptomyces nanchangensis; strain NS3226

Genes, in cluster order
- nhaA (Meili_00010, FJ952082 1337-3, -): putative Na(+)/H(+) antiporter(fragment) putative sodium/proton antiporter(fragment). 4.3 transport
- Meili_00020 (FJ952082 2280-1603, -): peptidase C56 family protein. 5.2 function unknown
  note: orf2
  PMID 20348291: Cloning of separate meilingmycin biosynthesis gene clusters by use of acyltransferase-ketoreductase didomain PCR amplification. (Appl Environ Microbiol. , 2010) Curator's comment: Meilingmycin Biosynthesis Gene Clustersを同定した文献。 Table1. Orf2(225 a.a.): intracellular protease/amidase Orf2自体の機能実験は無し。 詳細な記載は無く、meilingmycin biosynthesis への関与は不明。
- Meili_00030 (FJ952082 2432-3331, +): putative LysR family transcriptional regulator. 4.1 transcriptional regulator
  note: orf3
  PMID 20348291: Cloning of separate meilingmycin biosynthesis gene clusters by use of acyltransferase-ketoreductase didomain PCR amplification. (Appl Environ Microbiol. , 2010) Curator's comment: Meilingmycin Biosynthesis Gene Clustersを同定した文献。 Table1. Orf3(299 a.a.): LysR-family transcriptional regulator Orf3自体の機能実験は無し。 詳細な記載は無く、meilingmycin biosynthesis への関与は不明。 Family/Domain FD IPR000847 Curator's comment: [IPR000847] HTH transcriptional regulator, LysR (Domain) Function GO:0003700 sequence-specific DNA binding transcription factor activity FD IPR005119 Curator's comment: [IPR005119] LysR, substrate-binding (Domain)
- Meili_00040 (FJ952082 3487-4683, +): putative cytochrome P450. 3.3 modification reduction
  note: orf4
  PMID 20348291: Cloning of separate meilingmycin biosynthesis gene clusters by use of acyltransferase-ketoreductase didomain PCR amplification. (Appl Environ Microbiol. , 2010) Curator's comment: Meilingmycin Biosynthesis Gene Clustersを同定した文献。 Table1. Orf4(398 a.a.): cytochrome P450 Orf4自体の機能実験は無し。 詳細な記載は無く、meilingmycin biosynthesis への関与は不明。 Related Reference ACC P33271 PmId PMID 1732208: Characterization of Saccharopolyspora erythraea cytochrome P-450 genes and enzymes, including 6-deoxyerythronolide B hydroxylase. (J Bacteriol. , 1992) Curator's comment: <Saccharopolyspora erythraea, BLAST 40, id=40%> orf405に相当するentry. catalytically active cytochrome P-450 fractionより、majorなものとminorな種類の P-450 を精製し、各々の遺伝子orf405(major) とeryF(minor)の遺伝子をクローニングしている。また、各々の遺伝子をE. coliで発現させて活性を調べ、EryFは6-deoxyerythronolide B hydroxylase activityを持つのに対して、Orf405は6-deoxyerythronolide B hydroxylase activityを持たないこと、EryF, Orf405共に弱いながらも7-ethoxycoumarinのO-dealkylation活性を持つことが示されている。
- pks2 (Meili_00050, FJ952082 10563-4699, -): polyketide synthase. 5.2 function unknown
  modules and substrates: 
  PMID 20348291: Cloning of separate meilingmycin biosynthesis gene clusters by use of acyltransferase-ketoreductase didomain PCR amplification. (Appl Environ Microbiol. , 2010) Curator's comment: Meilingmycin Biosynthesis Gene Clustersを同定した文献。 Table S1 Pks2(1,954 a.a.): PKS module3(KS-ATp-DH-KR-ACP) + TE pks2を含む領域(pks2-orf15)をdeletionしてもmeilingmycin biosynthesisに影響は無いので、meilingmycin biosynthesisとは無関係であると考えられている。
- pks1 (Meili_00060, FJ952082 17425-10556, -): polyketide synthase. 5.2 function unknown
  modules and substrates: 
  PMID 20348291: Cloning of separate meilingmycin biosynthesis gene clusters by use of acyltransferase-ketoreductase didomain PCR amplification. (Appl Environ Microbiol. , 2010) Curator's comment: Meilingmycin Biosynthesis Gene Clustersを同定した文献。 Table S1 Pks1(2,289 a.a.): PKS module1(ks-AT-ACP)-2(KS-ATa-KR-ACP) pks1を含む領域をdeletion(pks2-orf15)してもmeilingmycin biosynthesisに影響は無いので、meilingmycin biosynthesisとは無関係であると考えられている。
- Meili_00070 (Meili_00070, FJ952082 17671-19389, +): 
- Meili_00080 (Meili_00080, FJ952082 19386-20252, +): 
- Meili_00090 (Meili_00090, FJ952082 20249-20779, +): 
- Meili_00100 (Meili_00100, FJ952082 20776-21066, +): 
- Meili_00110 (Meili_00110, FJ952082 21063-21932, +): 
- Meili_00120 (Meili_00120, FJ952082 21929-22801, +): 
- Meili_00130 (Meili_00130, FJ952082 24429-22816, -): 
- Meili_00140 (Meili_00140, FJ952082 25007-24504, -): 
- Meili_00150 (Meili_00150, FJ952082 25161-27209, +): 
- Meili_00160 (Meili_00160, FJ952082 31071-27238, -): 
- Meili_00170 (Meili_00170, FJ952082 32580-31153, -): 
- Meili_00180 (Meili_00180, FJ952082 33654-32668, -): 
- Meili_00190 (Meili_00190, FJ952082 33753-35426, +): 
- Meili_00200 (Meili_00200, FJ952082 35423-36115, +): 
- Meili_00210 (Meili_00210, FJ952082 37263-36139, -): 
- Meili_00220 (Meili_00220, FJ952082 37849-37274, -): 
- Meili_00230 (Meili_00230, FJ952082 38044-39195, +): 
- meiA2 (Meili_00240, FJ952082 39452-57415, +): polyketide synthase. 1.1 PKS
  note: similar to AVES 2
  modules and substrates: 3 malonyl-CoA; not conserved HAFHS(H->G); 4 malonyl-CoA; not conserved HAFHS(H->G); 5 malonyl-CoA; not conserved HAFHS(H->G); 6 methylmalonyl-CoA; not conserved YASHS(S->C)
  domain order (lower case is inactive): KS - AT - ACP - KS - AT - KR - ACP - KS - AT - KR - ACP - KS - AT - DH - KR - ACP
  PMID 20348291: Cloning of separate meilingmycin biosynthesis gene clusters by use of acyltransferase-ketoreductase didomain PCR amplification. (Appl Environ Microbiol. , 2010) Curator's comment: Meilingmycin Biosynthesis Gene Clustersを同定した文献。 Table1. MeiA2(5,987 a.a.): PKS: module 3, 4, 5, 6 meiA2に関してはdeletionやcomplementationの実験等はしておらず、Meilingmycinの構造からの予測。
- meiC (Meili_00250, FJ952082 57429-58421, +): cyclase/dehydratase. spiroketal moiety; 3.4 other modification
  note: similar to AveC; MeiC
  PMID 20348291: Cloning of separate meilingmycin biosynthesis gene clusters by use of acyltransferase-ketoreductase didomain PCR amplification. (Appl Environ Microbiol. , 2010) PMID 23294008: Spiroketal formation and modification in avermectin biosynthesis involves a dual activity of AveC. (J Am Chem Soc. , 2013) Curator's comment: Meilingmycin Biosynthesis Gene Clustersを同定した文献。 Table1. MeiC(330a.a.): PKS modification meiCに関してはdeletion mutantを作成し、meilingmycin biosynthesisに必須の遺伝子であることが示されている。 機能はホモログaveCからの推測のみで、C-23でのketo基の完全還元によって、C-22とC-23の飽和結合を生じるかもしれないとしている。しかし、aveCでも機能は明確に示されていない模様。 --- [PMID: 23294008](2013) abstract: AveCはdihydroxy-ketone polyketide中間体の立体特異的なspiroketalizationと、spiroketal多様性の位置特異的な飽和特性を決定する任意のdehydrationを触媒するdual functionを持つ。 MeiCはAveCのspirocyclase活性を置換できるが、独立したdehydratase活性を欠く。 AveC and MeiCによって媒介されるin vitroでの生体内変換 とin vivoでの相補の比較解析、産物同定などで実証している模様。 Related Reference ACC Q9S0R6 NITE Aver_00060 PmId PMID 10449723: Organization of the biosynthetic gene cluster for the polyketide anthelmintic macrolide avermectin in Streptomyces avermitilis. (Proc Natl Acad Sci U S A. , 1999) PMID 15721808: Semi-synthetic DNA shuffling of aveC leads to improved industrial scale production of doramectin by Streptomyces avermitilis. (Metab Eng. , 2005) PMID 18824353: Engineering of avermectin biosynthetic genes to improve production of ivermectin in Streptomyces avermitilis. (Bioorg Med Chem Lett. , 2008) PMID 23294008: Spiroketal formation and modification in avermectin bio
- meiE (Meili_00260, FJ952082 59859-58480, -): cytochrome P450. furan ring; 3.3 modification reduction
  note: similar to AveE; MeiE
  PMID 20348291: Cloning of separate meilingmycin biosynthesis gene clusters by use of acyltransferase-ketoreductase didomain PCR amplification. (Appl Environ Microbiol. , 2010) Curator's comment: Meilingmycin Biosynthesis Gene Clustersを同定した文献。 Table1. MeiE(459 a.a.): cytochrome P450 hydroxylase meiEに関しては、avermectin生合成系遺伝子クラスター中に存在するaveE (cytochrome P450 hydroxylase) mutantをmeiEが相補することによって、avermectin生産が回復することが論文中に示されている。ただし、dataはunpublishedとなっている。 Related Reference ACC Q9S0R5 NITE Aver_00070 PmId PMID 7868391: Production of 6,8a-seco-6,8a-deoxy derivatives of avermectins by a mutant strain of Streptomyces avermitilis. (J Antibiot (Tokyo). , 1995) Curator's comment: <Streptomyces avermitilis, BLAST 2; id=62%> C-6, C-8aでフラン環を欠くmutant K2057が、aveEを含む領域で相補されることが示されている。
- meiA4 (Meili_00270, FJ952082 75769-59936, -): polyketide synthase. 1.1 PKS
  note: similar to AVES 4
  modules and substrates: 10 malonyl-CoA; 11 methylmalonyl-CoA; not conserved YASHS(Y->W); 12 malonyl-CoA
  domain order (lower case is inactive): KS - AT - kr - ACP - KS - AT - kr - ACP - KS - AT - DH - KR - ACP - TE
  PMID 20348291: Cloning of separate meilingmycin biosynthesis gene clusters by use of acyltransferase-ketoreductase didomain PCR amplification. (Appl Environ Microbiol. , 2010) Curator's comment: Meilingmycin Biosynthesis Gene Clustersを同定した文献。 Table1. MeiA4(5,277 a.a.): PKS: module 10, 11, 12, TE meiA4に関してはdeletionやcomplementationの実験等はしておらず、Meilingmycinの構造からの予測。
- Meili_00280 (FJ952082 76029-76829, +): putative oxidoreductase. 5.1 general function
  note: similar to Ave-orf1; orf22
  PMID 20348291: Cloning of separate meilingmycin biosynthesis gene clusters by use of acyltransferase-ketoreductase didomain PCR amplification. (Appl Environ Microbiol. , 2010) Curator's comment: Meilingmycin Biosynthesis Gene Clustersを同定した文献。 Table1. Orf22(266 a.a): reductase Orf22自体の機能実験は無し。 詳細な記載は無く、meilingmycin biosynthesis への関与は不明。 Family/Domain FD IPR002198 Curator's comment: [IPR002198] Short-chain dehydrogenase/reductase SDR (Family) Function GO:0016491 oxidoreductase activity
- meiF (Meili_00290, FJ952082 77679-76867, -): putative C-5 ketoreductase. 3.3 modification reduction
  note: similar to AveF; MeiF
  PMID 20348291: Cloning of separate meilingmycin biosynthesis gene clusters by use of acyltransferase-ketoreductase didomain PCR amplification. (Appl Environ Microbiol. , 2010) Curator's comment: Meilingmycin Biosynthesis Gene Clustersを同定した文献。 Table1. MeiF(270 a.a.): C-5-ketoreductase meiFに関してdeletion mutantを作成し、meilingmycin biosynthesisに必須の遺伝子であることが示されている。 Related Reference ACC Q9S0N7 NITE Aver_00020 PmId PMID 10449723: Organization of the biosynthetic gene cluster for the polyketide anthelmintic macrolide avermectin in Streptomyces avermitilis. (Proc Natl Acad Sci U S A. , 1999) Curator's comment: 4th(Q9S0N7) 64%, 2e-88 Streptomyces avermitilis_aveF [Aver_00020]putative C-5 ketoreductase C-5のketo基はAveFで-OHに還元されてから、AveDでmethyl基を転移されてmethoxy基となると考えられている。 aveD-aveFはひとつの転写ユニット(Ref28で実験あり)。 aveDは、S-adenosyl-L-methionine(SAM)を要求するC5-O-methyltransferaseをコードする(Ref13で実験あり)。 ACC Q9ZGC1 NITE Lando_00190 PmId PMID 16283688: LanV, a bifunctional enzyme: aromatase and ketoreductase during landomycin A biosynthesis. (Chembiochem. , 2005) PMID 22633416: Tailoring enzymes involved in the biosynthesis of angucyclines contain latent context-dependent catalytic activities. (Chem Biol. , 2012) PMID 22454092: Elucidation of post-PKS tailoring steps involved in landomycin biosynthesis. (Org Biomol Chem. , 2012) Curator's comment: 158th(Q9ZGC1) 47%, 1e-55 Streptomyces cyanogenus_lanV Reductase homolog [Lando_00190]C-6 ketoreductase --- [PMID: 16283688](2005) rabelomycinを蓄積するS.fradiae urdM(-) mutant
- Meili_00300 (FJ952082 78601-77846, -): hypothetical protein. 5.4 hypothetical protein
  note: orf23
  PMID 20348291: Cloning of separate meilingmycin biosynthesis gene clusters by use of acyltransferase-ketoreductase didomain PCR amplification. (Appl Environ Microbiol. , 2010) Curator's comment: Meilingmycin Biosynthesis Gene Clustersを同定した文献。 Talbe1. Orf23(251 a.a): unknown Orf23自体の機能実験は無し。 詳細な記載は無く、meilingmycin biosynthesisへの関与は不明。
- meiA3 (Meili_00310, FJ952082 96074-78606, -): polyketide synthase. 1.1 PKS
  note: similar to AVES 3
  modules and substrates: 7 methylmalonyl-CoA; not conserved YASHS(S->C); 8 malonyl-CoA; not conserved HAFHS(H->G); 9 methylmalonyl-CoA; not conserved YASHS(S->C)
  domain order (lower case is inactive): KS - AT - DH - ER - KR - ACP - KS - AT - DH - KR - ACP - KS - AT - DH - KR - ACP
  PMID 20348291: Cloning of separate meilingmycin biosynthesis gene clusters by use of acyltransferase-ketoreductase didomain PCR amplification. (Appl Environ Microbiol. , 2010) Curator's comment: Meilingmycin Biosynthesis Gene Clustersを同定した文献。 Table1. MeiA3(5,822 a.a.): PKS: module 7, 8, 9 meiA3に関してはdeletionやcomplementationの実験等はしておらず、Meilingmycinの構造からの予測。
- meiR (Meili_00320, FJ952082 99015-96121, -): putative LuxR family transcriptional regulator. 4.1 transcriptional regulator
  note: similar to AveR
  PMID 20348291: Cloning of separate meilingmycin biosynthesis gene clusters by use of acyltransferase-ketoreductase didomain PCR amplification. (Appl Environ Microbiol. , 2010) Curator's comment: Meilingmycin Biosynthesis Gene Clustersを同定した文献。 Table1. MeiR(964 a.a.): LuxR family transcriptional regulator meiR に関しては、deletionやcomplementationの実験等はしていない。 Related Reference ACC Q9S0N8 NITE Aver_00010 PmId PMID 10449723: Organization of the biosynthetic gene cluster for the polyketide anthelmintic macrolide avermectin in Streptomyces avermitilis. (Proc Natl Acad Sci U S A. , 1999) PMID 19148632: Characterization of a regulatory gene, aveR, for the biosynthesis of avermectin in Streptomyces avermitilis. (Appl Microbiol Biotechnol. , 2009) PMID 20012992: The pathway-specific regulator AveR from Streptomyces avermitilis positively regulates avermectin production while it negatively affects oligomycin biosynthesis. (Mol Genet Genomics. , 2010) Curator's comment: <Streptomyces avermitilis_aveR, BLAST 1; id=50%> -- [PMID:10449723](1999) avermectin生合成gene clusterの報告。 AveR: positive regulator aveR mutantsの表現型、DNA segmentsを導入することによるその相補特性、helix-turn-helix motifを持つタンパクへの配列類似から、AveRがpotential regulatory functionを持つことが示される。 -- [PMID: 19148632](2009)abstract aveRを不活化することによって、avermectinの生産が完全に無くなること、また、avermectin中間体をいかなるavermectin派生体にも変換できないこと、故にAveRは、avermectinの生合成遺伝子と修飾遺伝子を共に発現調節するpositive regulatorであることが示唆されている。さらに、大量のAveRによって、avermectinは完全に損失することから、avermectinの生産に際してはAveRに最高許容限界濃度があることが示されている。 
- Meili_00330 (Meili_00330, FJ952082 99318-100469, +): 
- Meili_00340 (Meili_00340, FJ952082 100671-102113, +): 
- Meili_00350 (Meili_00350, FJ952082 103669-102173, -): 
- Meili_00360 (Meili_00360, FJ952082 103896-103666, -): 
- Meili_00370 (Meili_00370, FJ952082 104276-104656, +): 
- Meili_00380 (Meili_00380, FJ952082 104656-105486, +): 
- Meili_00390 (Meili_00390, FJ952082 105556-106452, +): 
- Meili_00400 (Meili_00400, FJ952082 106518-108287, +): 
- Meili_00410 (Meili_00410, FJ952082 109508-108318, -): 
- Meili_00420 (Meili_00420, FJ952082 110284-109505, -): 
- Meili_00430 (Meili_00430, FJ952082 111825-110464, -): 
- Meili_00440 (Meili_00440, FJ952082 112100-112885, +): 
- Meili_00450 (Meili_00450, FJ952082 112882-113391, +): 
- Meili_00460 (Meili_00460, FJ952082 113420-114931, +): 
- Meili_00470 (Meili_00470, FJ952082 115772-114915, -): 
- Meili_00480 (Meili_00480, FJ952082 115938-117386, +): 
- Meili_00490 (Meili_00490, FJ952082 117383-118279, +): 
- Meili_00500 (Meili_00500, FJ952082 118276-119445, +): 
- Meili_00510 (Meili_00510, FJ952082 120278-119490, -): 
- Meili_00520 (Meili_00520, FJ952082 121447-120722, -): 
- Meili_00530 (Meili_00530, FJ952082 122463-121600, -): 
- Meili_00540 (Meili_00540, FJ952082 123400-122516, -): 
- Meili_00550 (Meili_00550, FJ952082 124077-123478, -): 
- Meili_00560 (Meili_00560, FJ952082 124613-124077, -): 
- Meili_00570 (Meili_00570, FJ952082 125549-124725, -): 
- Meili_00580 (Meili_00580, FJ952082 126582-125629, -): 
- Meili_00590 (Meili_00590, FJ952082 126703-127887, +): 
- Meili_00600 (Meili_00600, FJ952082 127932-129095, +): 
- Meili_00610 (Meili_00610, FJ952082 132380-129165, -): 
- Meili_00620 (Meili_00620, FJ952082 132940-132620, -): 
- Meili_00630 (Meili_00630, FJ952082 133751-133101, -): 
- Meili_00640 (Meili_00640, FJ952082 133941-134603, +): 
- Meili_00650 (Meili_00650, FJ952082 135198-134605, -): 
- Meili_00660 (Meili_00660, FJ952082 135388-136407, +): 
- Meili_00670 (Meili_00670, FJ952082 136478-137323, +): 
- Meili_00680 (Meili_00680, FJ952082 138866-137355, -): 
- Meili_00690 (Meili_00690, FJ952082 139224-140276, +): 
- Meili_00700 (Meili_00700, FJ952082 140258-141583, +): 
- Meili_00710 (Meili_00710, FJ952082 141628-142818, +): 
- Meili_00720 (Meili_00720, FJ952082 142827-143357, +): 
- Meili_00730 (Meili_00730, FJ952082 143354-144553, +): 
- Meili_00740 (Meili_00740, FJ952082 145820-144519, -): 
- Meili_00750 (Meili_00750, FJ952082 148932-145963, -): 
- Meili_00760 (Meili_00760, FJ952082 149148-150152, +): 
- Meili_00770 (Meili_00770, FJ952082 150307-152142, +): 
- Meili_00780 (Meili_00780, FJ952082 152139-153836, +): 
- meiA1 (Meili_00790, FJ952082 154052-167044, +): polyketide synthase. 1.1 PKS
  note: similar to AVES 1
  modules and substrates: 0 malonyl-CoA for Meilingmycins A, B, D, and E; methylmalonyl-CoA for Meilingmycin C; 1 methylmalonyl-CoA; not conserved YASHS(S->C); 2 malonyl-CoA; not conserved HAFHS(H->G)
  domain order (lower case is inactive): AT - ACP - KS - AT - KR - ACP - KS - AT - DH - ER - KR - ACP
  PMID 20348291: Cloning of separate meilingmycin biosynthesis gene clusters by use of acyltransferase-ketoreductase didomain PCR amplification. (Appl Environ Microbiol. , 2010) Curator's comment: Meilingmycin Biosynthesis Gene Clustersを同定した文献。 Table1. MeiA1(4,330 a.a.): PKS: loading module, module 1, 2 meiA1に関してはdeletion mutantを作成して、mutantでのmeilingmycin生産が消失していることを確認している。
- meiD (Meili_00800, FJ952082 167087-167947, +): C-5 O-methyltransferase. 3.2 modification methylation; EC 2.1.1.-
  note: similar to AveD
  PMID 20348291: Cloning of separate meilingmycin biosynthesis gene clusters by use of acyltransferase-ketoreductase didomain PCR amplification. (Appl Environ Microbiol. , 2010) Curator's comment: Meilingmycin Biosynthesis Gene Clustersを同定した文献。 Table1. MeiD(286 a.a.): C-5-O-methyltransferase meiD-deleted mutantを作成し、HPLCでmeilingmycin D, E(C-5がmethoxy基)のピークが消失していることを確認している。meilingmycin A, B, Cの生産に変化は無し。 よって、MeiDはmeilingmycin D, EのC-5のhydroxyl基のmethylationを司るとしている。
- Meili_00810 (Meili_00810, FJ952082 171655-167960, -): 
- Meili_00820 (Meili_00820, FJ952082 172498-171713, -): 
- Meili_00830 (Meili_00830, FJ952082 174362-172569, -): 
- Meili_00840 (Meili_00840, FJ952082 175621-174404, -): 
- Meili_00850 (Meili_00850, FJ952082 176493-175618, -): 
- Meili_00860 (Meili_00860, FJ952082 178325-176490, -): 
- Meili_00870 (Meili_00870, FJ952082 179278-178322, -): 
- Meili_00880 (Meili_00880, FJ952082 180837-179275, -): 
- Meili_00890 (Meili_00890, FJ952082 181085-181693, +): 
- Meili_00900 (Meili_00900, FJ952082 182726-181698, -): 
- Meili_00910 (FJ952082 182934-183905, +): putative carbohydrate kinase. 5.1 general function
  note: orf80
  PMID 20348291: Cloning of separate meilingmycin biosynthesis gene clusters by use of acyltransferase-ketoreductase didomain PCR amplification. (Appl Environ Microbiol. , 2010) Curator's comment: Meilingmycin Biosynthesis Gene Clustersを同定した文献。 Table1. Orf80(323 a.a): carbohydrate kinase Orf80自体の機能実験は無し。 詳細な記載は無く、meilingmycin biosynthesisへの関与は不明。 Related Reference ACC P42414 PmId PMID 18310071: myo-Inositol catabolism in Bacillus subtilis. (J Biol Chem. , 2008) Curator's comment: 153rd(P42414) 30%, 6e-38 B.subtilis_iolC 5-dehydro-2-deoxygluconokinase(EC 2.7.1.92) (2-deoxy-5-keto-D-gluconate kinase) Bacillus subtilisのmyo-Inositol Catabolismに関する文献。 iolB, iolCを共にE. coliで発現させると5DG存在下でのkinase activityが上昇することを確認している。 また、His-tagを付けたiolBをE. coliで発現させて精製し、5DGを器質とさせたところ5DGの他にDKGも存在していることをNMRによって確認している。故にiolBを5DGからDKGへと変換するisomeraseであるとしている。また、アミノ酸配列の相同性結果も踏まえて、iolCがDKG よりDKGPを生成するkinaseであると結論付けている。
- Meili_00920 (FJ952082 183922-184824, +): hypothetical protein. 5.4 hypothetical protein

PKS Type: TypeI modular
Starter Unit: Meilingmycins A, B, D, E: malonyl-CoA, Meilingmycin C: methylmalonyl-CoA
Chain Length: 13
Sugar Unit: none
Classification: Other Macrocyclic Lactone
Activity: Anthelmintic
Composition: Meilingmycin A: C36H50O9, Meilingmycin

References
Cloning of separate meilingmycin biosynthesis gene clusters by use of acyltransferase-ketoreductase didomain PCR amplification. He Y, Sun Y, Liu T, Zhou X, Bai L, Deng Z. Appl Environ Microbiol. 76 (2010) 3283-92, PMID 20348291
Spiroketal formation and modification in avermectin biosynthesis involves a dual activity of AveC. Sun P, Zhao Q, Yu F, Zhang H, Wu Z, Wang Y, Wang Y, Zhang Q, Liu W. J Am Chem Soc. 135 (2013) 1540-8, PMID 23294008